NADPH:NAD+ oxidoreductase (H+-transporting)
KEGG reaction R13176

[Equation]
NADPH + NAD+ + H+ <=> NADP+ + NADH + H+

[Compounds]
NAD+ (C00003, C21H28N7O14P2)
NADH (C00004, C21H29N7O14P2)
NADPH (C00005, C21H30N7O17P3)
NADP+ (C00006, C21H29N7O17P3)
H+ (C00080, H)

[Substrate-product pairs]
NADPH / NADP+ (RC00001)

[Pathways]
Nicotinate and nicotinamide metabolism (map00760)
Metabolic pathways (map01100)

[Enzymes]
proton-translocating NAD(P)+ transhydrogenase (EC 7.1.1.1)

[Orthologs]
proton-translocating NAD(P)+ transhydrogenase (NNT, K00323): human NNT
proton-translocating NAD(P)+ transhydrogenase subunit alpha (pntA, K00324): E. coli pntA
proton-translocating NAD(P)+ transhydrogenase subunit beta (pntB, K00325): E. coli pntB
